Signed pathway graph from NCI-PID. Organism: Homo sapiens.

- GTP activates or gives rise to (+) GDP; RhoA/GTP
- ABR activates or gives rise to (+) RhoA/GTP
- AKAP13 activates or gives rise to (+) RhoA/GTP
- ARAP1 activates or gives rise to (+) RhoA/GDP
- ARAP3 activates or gives rise to (+) RhoA/GDP
- ARHGAP4 activates or gives rise to (+) RhoA/GDP
- ARHGAP5 activates or gives rise to (+) RhoA/GDP
- ARHGAP6 activates or gives rise to (+) RhoA/GDP
- ARHGAP8 activates or gives rise to (+) RhoA/GDP
- ARHGAP9 activates or gives rise to (+) RhoA/GDP
- ARHGEF1 activates or gives rise to (+) RhoA/GTP
- ARHGEF10 activates or gives rise to (+) RhoA/GTP
- ARHGEF10L activates or gives rise to (+) RhoA/GTP
- ARHGEF11 activates or gives rise to (+) RhoA/GTP
- ARHGEF12 activates or gives rise to (+) RhoA/GTP
- ARHGEF15 activates or gives rise to (+) RhoA/GTP
- ARHGEF17 activates or gives rise to (+) RhoA/GTP
- ARHGEF18 activates or gives rise to (+) RhoA/GTP
- ARHGEF2 activates or gives rise to (+) RhoA/GTP
- ARHGEF3 activates or gives rise to (+) RhoA/GTP
- ARHGEF5 activates or gives rise to (+) RhoA/GTP
- BCR activates or gives rise to (+) RhoA/GTP
- CDKN1B inhibits (-) RhoA/GTP
- DBS activates or gives rise to (+) RhoA/GTP
- DEF6 activates or gives rise to (+) RhoA/GTP
- DLC1 activates or gives rise to (+) RhoA/GDP
- ECT2 activates or gives rise to (+) RhoA/GTP
- FARP1 activates or gives rise to (+) RhoA/GTP
- GEFT activates or gives rise to (+) RhoA/GTP
- MCF2 activates or gives rise to (+) RhoA/GTP
- NET1 activates or gives rise to (+) RhoA/GTP
- NGEF activates or gives rise to (+) RhoA/GTP
- OBSCN activates or gives rise to (+) RhoA/GTP
- OPHN1 activates or gives rise to (+) RhoA/GDP
- PLEKHG6 activates or gives rise to (+) RhoA/GTP
- RICS activates or gives rise to (+) RhoA/GDP
- SRGAP1 activates or gives rise to (+) RhoA/GDP
- TRIO activates or gives rise to (+) RhoA/GTP
- VAV1 activates or gives rise to (+) RhoA/GTP
- VAV2 activates or gives rise to (+) RhoA/GTP
- VAV3 activates or gives rise to (+) RhoA/GTP
- myosinIXB activates or gives rise to (+) RhoA/GDP
- p190RHOGEF activates or gives rise to (+) RhoA/GTP
- p190RhoGAP activates or gives rise to (+) RhoA/GDP
- smgGDS activates or gives rise to (+) RhoA/GTP
- RhoA/GDP activates or gives rise to (+) GDP; RhoA/GTP
- RhoA/GTP activates or gives rise to (+) phosphate; RhoA/GDP
- RhoA/GTP/RHOGDI is a complex of ARHGDIA, RhoA/GTP
- RhoA/GDP/Rho GDI beta is a complex of ARHGDIB, RhoA/GDP
- RhoA/GDP/RHOGDI is a complex of ARHGDIA, RhoA/GDP
- RhoA/GDP/Rho GDI gamma is a complex of ARHGDIG, RhoA/GDP

Genes (45): ABR, AKAP13, ARAP1, ARAP3, ARHGAP32, ARHGAP35, ARHGAP4, ARHGAP5, ARHGAP6, ARHGAP8, ARHGAP9, ARHGDIA, ARHGDIB, ARHGDIG, ARHGEF1, ARHGEF10, ARHGEF10L, ARHGEF11, ARHGEF12, ARHGEF15, ARHGEF17, ARHGEF18, ARHGEF2, ARHGEF25, ARHGEF28, ARHGEF3, ARHGEF5, BCR, CDKN1B, DEF6, DLC1, ECT2, FARP1, MCF2, NET1, NGEF, OBSCN, OPHN1, PLEKHG6, RAP1GDS1, SRGAP1, TRIO, VAV1, VAV2, VAV3

Pathway: Regulation of RhoA activity